An enzyme

[Reaction]
- propane-1,2-diol 1-phosphate + NAD+ = hydroxyacetone phosphate + NADH + H+

[Reactions in KEGG]
- Propane-1,2-diol 1-phosphate + NAD+ <=> Hydroxyacetone phosphate + NADH + H+ (R04236)

[Substrates]
- propane-1,2-diol 1-phosphate; NAD+

[Products]
- hydroxyacetone phosphate; NADH; H+

The enzyme described above: propanediol-phosphate dehydrogenase
EC 1.1.1.7
Class: Oxidoreductases > Acting on the CH-OH group of donors > With NAD+ or NADP+ as acceptor
Systematic name: propane-1,2-diol-1-phosphate:NAD+ oxidoreductase
Also called: PDP dehydrogenase; 1,2-propanediol-1-phosphate:NAD+ oxidoreductase; propanediol phosphate dehydrogenase

[History]
- EC 1.1.1.7 created 1961

[References]
- SELLINGER OZ and MILLER ON. The metabolism of acetol phosphate. II. 1,2-Propanediol-1-phosphate dehydrogenase. J Biol Chem 234:1641-6 (1959) PMID:13672935
